MNXR204877: reaction in the MetaNetX namespace

Reaction: 1-acyl-sn-glycerol 3-phosphate(2-) + acyl carrier protein = Dodecanoyl-ACP (n-C12:0ACP) + sn-glycerol 3-phosphate
Not balanced or not checked.

The same reaction in each source database:
- VMH G3PAT120: Dodecanoyl-ACP (n-C12:0ACP) + Glycerol 3-phosphate => acyl carrier protein + 1-acyl-sn-glycerol 3-phosphate(2-)
